# (+)-alpha-barbatene/beta-chamigrene/thujopsene synthase
KEGG ortholog K15799
Symbol: BS, TPS11
EC: 4.2.3.69, 4.2.3.78, 4.2.3.79

## Reactions catalysed
- trans,trans-Farnesyl diphosphate <=> (+)-alpha-Barbatene + Diphosphate (R09614)
- trans,trans-Farnesyl diphosphate <=> (+)-beta-Chamigrene + Diphosphate (R10598)
- trans,trans-Farnesyl diphosphate <=> (+)-Thujopsene + Diphosphate (R10599)

## Pathways
- Sesquiterpenoid and triterpenoid biosynthesis (map00909)

## Functional classification
- Enzymes > 4. Lyases > 4.2  Carbon-oxygen lyases > 4.2.3  Acting on phosphates > 4.2.3.69  (+)-alpha-barbatene synthase
- Enzymes > 4. Lyases > 4.2  Carbon-oxygen lyases > 4.2.3  Acting on phosphates > 4.2.3.78  beta-chamigrene synthase
- Enzymes > 4. Lyases > 4.2  Carbon-oxygen lyases > 4.2.3  Acting on phosphates > 4.2.3.79  thujopsene synthase

## Genes in model organisms
- Arabidopsis thaliana (thale cress): AT5G44630

## Cross-references
- RN: R09614 R10598 R10599

## References
- Tholl D et al. Two sesquiterpene synthases are responsible for the complex mixture of sesquiterpenes emitted from Arabidopsis flowers. Plant J 42:757-71 (2005) doi:10.1111/j.1365-313X.2005.02417.x
- Wu S et al. Surrogate splicing for functional analysis of sesquiterpene synthase genes. Plant Physiol 138:1322-33 (2005) doi:10.1104/pp.105.059386
